Regulator: PLK3
Type: protein
Organism: Homo sapiens
Identifier: Q9H4B4
Protein name: Serine/threonine-protein kinase PLK3

Targets:
1. PLK3 up-regulates ATF2 by phosphorylation at Thr71, Thr69. PMID 21098032, PMID 20068231
2. PLK3 up-regulates BCL2L1 by phosphorylation at Ser49. PMID 21336504
3. PLK3 up-regulates the activity of CASP8 by phosphorylation at Thr273. PMID 27325299
4. PLK3 up-regulates CDC25C by phosphorylation at Ser191, Ser198. PMID 14968113
5. PLK3 up-regulates the activity of CHEK2 by phosphorylation at Ser62, Ser73. PMID 16481012
6. PLK3 up-regulates the activity of H2AX by phosphorylation. PMID 25202016
7. PLK3 up-regulates JUN by phosphorylation at Ser73, Ser63. PMID 17804415, PMID 18650425
8. PLK3 up-regulates TOP2A by phosphorylation at Thr1343. PMID 18062778
9. PLK3 up-regulates the activity of TP53 by phosphorylation at Ser20. PMID 11447225
10. PLK3 up-regulates VRK1 by phosphorylation at Ser342. PMID 19103756
11. PLK3 down-regulates CDC25A by phosphorylation at Thr80. PMID 18167338
12. PLK3 down-regulates HIF1A by phosphorylation at Ser657, Ser576. PMID 18519666
13. PLK3 down-regulates the activity of PTEN by phosphorylation at Thr366, Ser370. PMID 20940307
14. PLK3 down-regulates the activity of SNCA by phosphorylation at Ser129. PMID 19889641
15. PLK3 down-regulates the activity of SNCB by phosphorylation at Ser118. PMID 19889641
16. PLK3 down-regulates the activity of TP73 by phosphorylation. PMID 19490146
17. PLK3 acts, with unknown effect, on CDC25C by phosphorylation at Ser216. PMID 10557092